Organism: Drosophila melanogaster (Fruit fly)

Sub-pathway: alpha-D-mannose 1-phosphate from D-fructose 6-phosphate
Step 2 of 2: Phosphomannomutase, gene Pmm2, UniProt Q9VTZ6, EC 5.4.2.8
  alpha-D-mannose 1-phosphate = D-mannose 6-phosphate [RHEA:11140] PMID:26940433
  Location: Cytoplasm

Sub-pathway: GDP-alpha-D-mannose from alpha-D-mannose 1-phosphate (GTP route)
Step 1 of 1: Mannose-1-phosphate guanylyltransferase catalytic subunit beta, gene Gmppb, UniProt Q7JZB4, EC 2.7.7.13
  alpha-D-mannose 1-phosphate + GTP + H(+) <=> GDP-alpha-D-mannose + diphosphate [RHEA:15229]
  Cofactors: Mg(2+)
  Regulation: Enzyme activity is reduced by incorporation into the GMPPA-GMPPB mannose-1-phosphate guanylyltransferase complex. Allosterically inhibited, when part of the GMPPA-GMPPB complex, by GDP-alpha-D-mannose binding to Gmppa.
  Function: Catalytic subunit of the GMPPA-GMPPB mannose-1-phosphate guanylyltransferase complex (By similarity). Catalyzes the formation of GDP-mannose, an essential precursor of glycan moieties of glycoproteins and glycolipids (By similarity). Can catalyze the reverse reaction in vitro (By similarity). Together with GMPPA regulates GDP-alpha-D-mannose levels (By similarity).
  Evidence for the pathway: by similarity

Pathway: GDP-alpha-D-mannose biosynthesis (nucleotide-sugar biosynthesis) in Drosophila melanogaster (Fruit fly).
